Relations of Homo sapiens NDUFS5 in Comparative Toxicogenomics Database, through Pathway Commons
Pathway Commons computed the links between genes from records about chemicals. Many just mean that two genes share a chemical or a treatment in the cited papers.

NDUFS5 has its expression controlled by IFNB1 [PMID 16826196].
NDUFS5 has its state changed by AQP7 [PMID 11972053, 32406909]; AQP9 [PMID 11972053, 19341753, 32406909]; AS3MT [PMID 28537708, 32406909]; CTSL [PMID 23968587, 32406909]; GSTO1 [PMID 16930657, 32406909]; PNP [PMID 12928150, 19248796, 32406909]; SLCO1B1 [PMID 16479312, 32406909].
NDUFS5 is affected by CD437 [PMID 12958071]; Lactic Acid [PMID 30851411]; all-trans-retinoic acid [PMID 16826196]; arsenite(3-) [PMID 32406909]; atrazine [PMID 22378314]; bisphenol A [PMID 21786754, 29275510, 30903817]; cadmium atom [PMID 35301059]; chloropicrin [PMID 26352163]; copper(II) sulfate [PMID 19549813]; cyclosporin A [PMID 25562108]; deoxynivalenol [PMID 33890134]; dicrotophos [PMID 28302478]; disodium selenite [PMID 18175754]; doxorubicin [PMID 29803840]; hydralazine [PMID 17183730]; ivermectin [PMID 32959892]; lipopolysaccharide [PMID 31059760]; paracetamol [PMID 25704631, 31059760]; perfluorooctanoic acid [PMID 26879310]; phenobarbital [PMID 35881160]; sodium arsenite [PMID 28595984, 34032870]; sunitinib [PMID 31533062]; thapsigargin [PMID 22378314]; tunicamycin [PMID 22378314]; valproic acid [PMID 17183730].
NDUFS5 is affected by zidovudine [PMID 16894629].
NDUFS5 is in a complex with G3BP1.